Antibiotic biosynthesis in Streptomyces refuineus subsp. thermotolerans

Class: Antibiotic biosynthesis

Member: L-tyrosine peroxygenase, gene orf13, UniProt A8W7E6, EC 1.11.2.6
  L-tyrosine + H2O2 => L-dopa + H2O [RHEA:63884] PMID:21919439
  Cofactors: heme b
  Regulation: The enzyme becomes inactivated by hydrogen peroxide during catalysis (PubMed:21919439). The presence of L-tyrosine protects the enzyme from hydrogen peroxide inactivation (PubMed:21919439).
  Evidence for the pathway: curator inference (PMID:17584616, PMID:21919439)
